Selenide (cpd01078) in ModelSEED biochemistry

formula HSe, charge -1, mass 81.0; SMILES [SeH-]; InChIKey SPVXKVOXSXTJOY-UHFFFAOYSA-M

Synonyms: H2Se; HSe(-); Hydrogen selenide; Se-2; [SeH2]; dihydridoselenium; dihydrogen selenide; hydrogen selenide

KEGG C01528; MetaCyc CPD-678, SE-2; ChEBI 29317; BiGG seln

Formed in:
- Phosphate + AMP + 2 H+ + Selenophosphate => H2O + ATP + Selenide (rxn02569, EC 2.7.9.3)
- 4 NADPH + 3 H+ + Selenite => 3 H2O + 4 NADP + Selenide (rxn02570, EC 1.8.1.2)
- 3 NADP + 10 H+ + Selenite => 3 H2O + 3 NADPH + Selenide (rxn06418, EC 1.8.1.2)
- L-Selenocysteine + AH2 <=> L-Alanine + Selenide + A (rxn06420, EC 4.4.1.16)
- Selenocysteine + AH2 <=> L-Alanine + Selenide + A (rxn06421, EC 4.4.1.16)
- Dithiothreitol + Selenocysteine <=> L-Alanine + H+ + Oxidized dithiothreitol + Selenide (rxn10771)
- 3 NADPH + 4 H+ + Selenite => 3 H2O + 3 NADP + Selenide (rxn11571, EC 1.8.1.-, 1.8.1.9)
- NADPH + Glutathioselenol <=> NADP + GSH + Selenide (rxn23215)
- Selenocysteine + Donor-H2 <=> L-Alanine + H+ + Selenide + Acceptor (rxn27103, EC 4.4.1.16)
- Selenide [inside] <=> Selenide [outside] (rxn32137)
- Pyridoxine phosphate + Selenocysteine <=> Pyridoxal phosphate + L-Alanine + H+ + Selenide (rxn35484)
- H+ + Selenocysteine + Donor-H2 <=> L-Alanine + Selenide + Sulfur-Acceptors (rxn48697)
- Selenide <=> Selenide (rxn60786)
Consumed in:
- O-Acetyl-L-serine + Selenide => Acetate + Selenocysteine (rxn02571, EC 2.5.1.47)
- H2O + Selenide + A <=> Selenite + AH2 (rxn06419, EC 1.8.99.1)
- Selenide + Oxidizedferredoxin <=> Selenite + Reducedferredoxin (rxn06422, EC 1.8.7.1)
- O-Acetyl-L-serine + Selenide => Acetate + H+ + L-Selenocysteine (rxn09886, EC 4.2.99.8)
- 3 H2O + Selenide + 3 A <=> 2 H+ + Selenite + 3 AH2 (rxn11986, EC 1.8.99.1)
- 3 H2O + Selenide + 6 Oxidizedferredoxin <=> 7 H+ + Selenite + 6 Reducedferredoxin (rxn11987, EC 1.8.7.1)
- S-Adenosyl-L-methionine + Selenide <=> S-Adenosyl-homocysteine + Methaneselenol (rxn16212, EC 2.1.1.-)
- Selenide => Selenocysteine (rxn28171)
- Selenide => Selenomethionine (rxn28172)
- H2O + Selenide + Oxidizedferredoxin <=> Selenite + Reducedferredoxin (rxn31438)